MNXR199838: reaction in the MetaNetX namespace

Reaction: ADP-6''-oxo-D-glycero-alpha-D-galacto-heptose + H(+) + NADPH = ADP-D-glycero-alpha-D-galacto-heptose + NADP(+)
Mass and charge balanced.
Compounds:
- ADP-6''-oxo-D-glycero-alpha-D-galacto-heptose (MNXM1559740; metacycM:CPD-25594), C17H23N5O16P2, charge -2, SMILES NC1=C2N=CN([C@@H]3O[C@H](COP(=O)([O-])OP(=O)([O-])O[C@H]4O[C@H](C(=O)CO)[C@H](O)[C@H](O)[C@H]4O)[C@@H](O)[C@H]3O)C2=NC=N1
- H(+) (MNXM1; mnx:PROTON), H, charge 1, SMILES [H+]
- NADPH (MNXM738702; chebi:57783), C21H26N7O17P3, charge -4, SMILES NC(=O)C1=CN([C@@H]2O[C@H](COP(=O)([O-])OP(=O)([O-])OC[C@H]3O[C@@H](N4C=NC5=C4N=CN=C5N)[C@H](OP(=O)([O-])[O-])[C@@H]3O)[C@@H](O)[C@H]2O)C=CC1
- ADP-D-glycero-alpha-D-galacto-heptose (MNXM1559741; metacycM:CPD-25595), C17H25N5O16P2, charge -2, SMILES NC1=C2N=CN([C@@H]3O[C@H](COP(=O)([O-])OP(=O)([O-])O[C@H]4O[C@H]([C@H](O)CO)[C@H](O)[C@H](O)[C@H]4O)[C@@H](O)[C@H]3O)C2=NC=N1
- NADP(+) (MNXM5; chebi:58349), C21H25N7O17P3, charge -3, SMILES NC(=O)C1=CC=C[N+]([C@@H]2O[C@H](COP(=O)([O-])OP(=O)([O-])OC[C@H]3O[C@@H](N4C=NC5=C4N=CN=C5N)[C@H](OP(=O)([O-])[O-])[C@@H]3O)[C@@H](O)[C@H]2O)=C1
EC numbers: 1.1.1

The same reaction in each source database:
- MetaCyc RXN-23150: ADP-D-glycero-alpha-D-galacto-heptose + NADP+ => ADP-6''-oxo-D-glycero-alpha-D-galacto-heptose + NADPH + H+
